MNXR143153: H3 mannosyltransferase, endoplasmic reticulum

Reaction: Dolichol phosphate, human liver homolog (MNXM145597) + 10 Trimannosyl-glucosaminyl-acylphosphatidylinositol (H4) (MNXM7842) = Dolichyl phosphate D-mannose, human liver homolog (MNXM145684) + 10 Dimannosyl-glucosaminyl-acylphosphatidylinositol (H3) (MNXM6251)
Not balanced or not checked.
Compounds:
- Dolichol phosphate, human liver homolog (MNXM145597; biggM:dolp__L)
- Trimannosyl-glucosaminyl-acylphosphatidylinositol (H4) (MNXM7842; biggM:m3gacpail_hs)
- Dolichyl phosphate D-mannose, human liver homolog (MNXM145684; biggM:dolmanp__L)
- Dimannosyl-glucosaminyl-acylphosphatidylinositol (H3) (MNXM6251; biggM:m2gacpail_hs)

The same reaction in each source database:
- BiGG H3MTer_L (H3 mannosyltransferase, endoplasmic reticulum): H+ + 0.1 Dolichol phosphate, human liver homolog + Trimannosyl-glucosaminyl-acylphosphatidylinositol (H4) = 0.1 Dolichyl phosphate D-mannose, human liver homolog + Dimannosyl-glucosaminyl-acylphosphatidylinositol (H3)
